Protein: naa15
Species: Schizosaccharomyces pombe
Database: Gene Ontology annotations (PomBase)
Regulator gene: SPCC338.07c, NatA N-acetyltransferase complex regulatory subunit Naa15

Activated targets (1):
- naa10 (SPAC15E1.08), NatA N-acetyltransferase complex catalytic subunit Naa10: target of acetyltransferase activator activity, direct assay, PMID 23912279
